Pathway figure: Metabolic subtypes and patient survival outcomes in PDAC
Paper: Metabolic Subtyping for Novel Personalized Therapies Against Pancreatic Cancer. Kamiya Mehla, et al. Clin Cancer Res. ;26(1):6-8. PMC6942627, F1
Candidate Homo sapiens genes, from OCR of the figure and alias matching: SLC2A1, LDHA, BEST1

Caption: Metabolic subtypes and patient survival outcomes in PDAC. The illustration depicts different metabolic subtypes characterized based on the mRNA expression profiles of genes involved in glycolysis or cholesterogenesis. Patients with high tumoral expression of genes in the glycolysis pathway fall in the glycolytic cohort that shows the worst patient outcomes. Patients with increased tumoral expression of genes in the cholesterogenesis or sterol biosynthesis have the best survival outcomes. Patients with low gene expression for both the pathways and high expression of both the pathways show trends for intermediate survival.
